D-Galacturonolactone (cpd03853) in ModelSEED biochemistry

formula C6H8O6, charge 0, mass 176.0; SMILES O=C[C@H](O)[C@H]1OC(=O)[C@@H](O)[C@@H]1O; InChIKey UYUXSRADSPPKRZ-NEEWWZBLSA-N

Synonyms: D-gamma-Galacturonolactone

KEGG C06430

Formed in:
- L-Galactono-1,4-lactone + A <=> D-Galacturonolactone + AH2 (rxn06350)
Consumed in:
- H2O + D-Galacturonolactone => H+ + D-Galacturonate (rxn01458)
- H2O + D-Galacturonolactone => H+ + galacturonate (rxn15294)